Reaction: bis-D-fructose 2',1:2,1'-dianhydride + H2O = inulobiose
Mass and charge balanced.
Compounds:
- bis-D-fructose 2',1:2,1'-dianhydride (MNXM3553; chebi:17618), C12H20O10, charge 0, SMILES OC[C@H]1O[C@@]2(CO[C@]3(CO2)O[C@H](CO)[C@@H](O)[C@@H]3O)[C@@H](O)[C@@H]1O
- H2O (WATER; mnx:WATER), H2O, charge 0, SMILES [H]O[H]
- inulobiose (MNXM735467; chebi:16751), C12H22O11, charge 0, SMILES OC[C@H]1OC(O)(CO[C@]2(CO)O[C@H](CO)[C@@H](O)[C@@H]2O)[C@@H](O)[C@@H]1O

The same reaction in each source database:
- KEGG: Bis-D-fructose 2',1:2,1'-dianhydride + H2O <=> Inulobiose
- MetaCyc: inulobiose <=> difructose anhydride I + H2O
- Rhea: bis-D-fructose 2',1:2,1'-dianhydride + H2O = inulobiose
- ModelSEED: H2O + 2,1' dianhydride = Inulobiose
- ModelSEED: H2O + bis-D-fructos 2',1:2,1'-dianhydride = Inulobiose

Names: bis-D-fructose-2',1:2,1'-dianhydride fructohydrolase; Bis-D-fructose-2',1:2,1'-dianhydride fructohydrolase; R03685; difructose-anhydride synthase; DIFRUCTOSE-ANHYDRIDE-SYNTHASE-RXN.c; bis-D-fructose 2',1:2,1'-dianhydride fructohydrolase; inulobiose hydrolase; difructose-anhydride-I synthase
EC numbers: 3.2.1.134 (Transferred entry: 4.2.1.179); 4.2.1.179 (difructose-anhydride-I synthase)
Source identifiers: KEGG R03685, MetaCyc DIFRUCTOSE-ANHYDRIDE-SYNTHASE-RXN, Rhea 15041, ModelSEED rxn02615, ModelSEED rxn19480
MetaNetX MNXR115835
